Automatic matches of the figure's words to Homo sapiens gene names (unchecked): IL6, IL6R, STAT3, NDUFA13

Caption: Hypothesis: after surgery, PTFs can stimulate surrounding hepatocytes to transform into a malignant phenotype, leading to hepatocarcinogenesis and tumor recurrence. Then PTFs significantly promote the progression and metastasis of HCC. IL-6/STAT3 signaling pathway plays a critical role in both stages.Abbreviations: HCC, hepatocellular carcinoma; PTFs, peri-tumor fibroblasts.
Paper: Peri-tumor fibroblasts promote tumorigenesis and metastasis of hepatocellular carcinoma via Interleukin6/STAT3 signaling pathway. Zhenxiong Zhao, et al. Cancer Manag Res. 2019;11:2889-2901. PMC6489558, F7
Pathway figure: Hypothesis: after surgery, PTFs can stimulate surrounding hepatocytes to transform into a malignant phenotype, leading to hepatocarcinogenesis and tumor recurrence
